Gossypol (cpd04828) in ModelSEED biochemistry

formula C30H30O8, charge 0, mass 518.0; SMILES Cc1cc2c(C(C)C)c(O)c(O)c(C=O)c2c(O)c1-c1c(C)cc2c(C(C)C)c(O)c(O)c(C=O)c2c1O; InChIKey QBKSWRVVCFFDOT-UHFFFAOYSA-N

KEGG C07667; MetaCyc CPD-9526

Formed in:
- (+)-delta-Cadinene => Gossypol (rxn11882)
- 2 (+)-delta-Cadinene => Gossypol (rxn12055)
- 2 Hemigossypol => 2 H+ + Gossypol (rxn25326)
- 2 Hemigossypol + Acceptor <=> Gossypol + Donor-H2 (rxn44316)
- O2 + 4 Hemigossypol => 2 H2O + 2 Gossypol (rxn58527)